pyrichalasin H5 biosynthetic gene cluster (FunBGCs FBGC00149)

Organism: Pyricularia grisea NI980
Core enzymes: PKS-NRPS

Genes, in cluster order
- pyiA (QCS37511.1): methyltransferase PyiA
- pyiE (QCS37512.1): alpha/beta hydrolase PyiE
- pyiT (QCS37513.1): major facilitator superfamily transporter PyiT
- pyiG (QCS37514.1): cytochrome P450 monooxygenase PyiG
- pyiC (QCS37515.1): trans-acting enoylreductase PyiC
- pyiF (QCS37516.1): Diels-Alderase PyiF
- pyiD (QCS37517.1): cytochrome P450 monooxygenase PyiD
- pyiR (QCS37518.1): transcription factor PyiR
- pyiB (QCS37519.1): acetyltransferase PyiB
- pyiH (QCS37520.1): short-chain dehydrogenase/reductase PyiH
- pyiS (QCS37521.1): polyketide synthase-nonribosomal peptide synthetase PyiS

References: PMID 31099577, doi:10.1021/acs.orglett.9b01344